# Cefpimizole sodium
KEGG compound C13024

## Properties
Formula: C28H25N6O10S2. Na
Exact mass: 692.0971
Mol weight: 692.66

## Comment
Same as: D01568

## Cross-references
CAS: 85287-61-2
PubChem: 583413
ChEBI: 31376
NIKKAJI: J20.584B
